Pathway figure: Cartoon describing metabolic pathway from pyruvate to glutamate/glutamine in astrocytes, as suggested by Pardo et al
Paper: The Glutamate–Glutamine (GABA) Cycle: Importance of Late Postnatal Development and Potential Reciprocal Interactions between Biosynthesis and Degradation. Leif Hertz. Front Endocrinol (Lausanne). 2013;4:59. PMC3664331, F3
Candidate Homo sapiens genes, from OCR of the figure and alias matching: ACAN, SLC25A11, MAL

Caption: (A) Cartoon describing metabolic pathway from pyruvate to glutamate/glutamine in astrocytes, as suggested by Pardo et al. (). Joint pyruvate carboxylase and pyruvate dehydrogenase activation generates a “new” molecule of citrate as described above. Citrate-derived α-ketoglutarate exiting the mitochondrial membrane leaves the astrocytic TCA cycle and is transaminated with aspartate to form glutamate, with concomitant oxaloacetate (OAA) formation from aspartate. The mitochondrial exit of α-ketoglutarate occurs via the ketoglutarate/malate exchanger, generally acknowledged to be expressed in astrocytes, and the cytosolic malate with which is exchanged, is generated via NADH-supported reduction of aspartate-generated oxaloacetate. No aralar-requiring aspartate/glutamate exchanger (Slc1) activity is involved. (B) Proposed expansion by Hertz () of the model shown in (A). The expanded model shows astrocytic production of glutamine (pathway 1), its transfer to glutamatergic neurons (without indication of any extracellular space, because there is no other function for extracellular glutamine than astrocyte-to-neuron transfer) and extracellular release as the transmitter glutamate (pathway 2), and subsequent reuptake of glutamate and oxidative metabolism in astrocytes (pathway 3), with connections between pathways 1 and 3 shown as pathway 4. Biosynthesis of glutamine is shown in brown and metabolic degradation of glutamate in blue. Redox shuttling and astrocytic release of glutamine and uptake of glutamate are shown in black, and neuronal uptake of glutamine, hydrolysis to glutamate, and its release is shown in red. Reactions involving or resulting from transamination between aspartate and oxaloacetate (OAA) are shown in green. Small blue oval is pyruvate carrier into mitochondria and small purple oval malate carrier out from mitochondria. AGC1, aspartate/glutamate exchanger, aralar; α-KG, α-ketoglutarate; Glc, glucose; Pyr, pyruvate; OGC, malate/α-ketoglutarate exchanger. It should be noted that (i) aralar activity is required initially for reversal of cytosolic NAD+/NADH changes occurring during the one oxidative process occurring during pyruvate formation, but subsequently not in astrocytes until the oxidation of glutamate, probably allowing rapid glutamate synthesis, and (ii) all reactions are stoichiometrically accounted for (A) From Pardo et al. (); (B) From Hertz ().
